Curated chemical-gene interactions, Comparative Toxicogenomics Database
Organism: Homo sapiens

Interactions in context:
- the compound inhibits the reaction [Paraquat affects the localization of TARDBP protein] (PMID 22879928)

Effects on cell and tissue processes:
- the compound inhibits the reaction [Paraquat results in increased cell death], in Bone Marrow, Cell Line, Tumor (PMID 22879928)
- the compound inhibits the reaction [Paraquat results in increased stress granule assembly], in Bone Marrow, Cell Line, Tumor (PMID 22879928)

Compound: glyoxalbis(N(4)-methylthiosemicarbazonato)copper(II) (MeSH C545536)
